Reaction catalysed:
- L-lysyl-[protein] + O2 + H2O = (S)-2-amino-6-oxohexanoyl-[protein] + H2O2 + NH4(+)
Rhea reactions: L-lysyl-[protein] + O2 + H2O = (S)-2-amino-6-oxohexanoyl-[protein] + H2O2 + NH4(+) (RHEA:24544)
Cofactors recorded on its proteins: Cu cation (26), lysine tyrosylquinone residue (26)

Swiss-Prot proteins (26 in 10 organisms):
- Bos taurus (Bovine): LOXL1 (Q95L39), LOXL2 (A6H737), LOXL4 (Q8MJ24), LOX (P33072)
- Danio rerio (Zebrafish) (Brachydanio rerio): loxl2a (F1QQC3), loxl2b (A1L1V4), loxl3a (F1RD85), loxl3b (B8A4W9)
- Gallus gallus (Chicken): LOXL2 (E1C3U7), LOX (Q05063)
- Homo sapiens (Human): LOXL1 (Q08397), LOXL2 (Q9Y4K0), LOXL3 (P58215), LOXL4 (Q96JB6), LOX (P28300)
- Mus musculus (Mouse): Loxl1 (P97873), Loxl2 (P58022), Loxl3 (Q9Z175), Loxl4 (Q924C6), Lox (P28301)
- Pongo abelii (Sumatran orangutan) (Pongo pygmaeus abelii): LOXL2 (Q5RFQ6)
- Rattus norvegicus (Rat): Loxl2 (B5DF27), Lox (P16636)
- Sus scrofa (Pig): LOX (P45845)
- Xenopus laevis (African clawed frog): loxl2 (Q08B63)
- Xenopus tropicalis (Western clawed frog) (Silurana tropicalis): loxl2 (B4F6N6)

This is EC 1.4.3.13, protein-lysine 6-oxidase.
Other names: lysyl oxidase
Class: Oxidoreductases (EC 1.-.-.-) > Acting on the CH-NH2 group of donors (EC 1.4.-.-) > With oxygen as acceptor (EC 1.4.3.-)
Comments:
- Also acts on protein 5-hydroxylysine.
- Catalyzes the final known enzymic step required for collagen and elastin cross-linking in the biosynthesis of normal mature extracellular matrices.
- These reactions play an important role for the development, elasticity and extensibility of connective tissue.
- Also active on free amines, such as cadaverine or benzylamine.
